One subsystem of iAM_Pk459, a genome-scale metabolic model of Plasmodium knowlesi strain H: 2 reactions and 3 genes.
The model file names no subsystems; reactions are grouped by the subsystem or pathway that their identifiers have in BiGG, VMH, KEGG or MetaCyc, so a group may be only a fragment of its pathway.

- L-Serine + 5,6,7,8-Tetrahydrofolate <-> Glycine + H2O + 5,10-Methylenetetrahydrofolate in the mitochondria. Glycine hydroxymethyltransferase  reversible  mitochondrial (EC 2.1.2.1), encoded by PKNH_1455300 or PKNH_1225700.
- Glycine + H+ + Succinyl-CoA -> 5-Amino-4-oxopentanoate + CO2 + CoA in the mitochondria. 5 aminolevulinate synthase (EC 2.3.1.37), encoded by PKNH_1465700.

Genes: PKNH_1465700, PKNH_1455300, PKNH_1225700

Subsystem: Glycine, serine and threonine metabolism